Kinetic measurements of one enzymatic reaction
Mus musculus: meprin A (EC 3.4.24.18).
  forward direction; rate law Michaelis-Menten; pH 8.7; kcat/Km(2ABz-Arg-Hyp-Gly-Phe-Ser-Pro-Npa-Arg) 1.46e+05 M^-1 s^-1, Km(2ABz-Arg-Hyp-Gly-Phe-Ser-Pro-Npa-Arg) 0.000183 M, concentration(unknown compound) 1.6e-08 M, kcat 26.7 s^-1
Also curated for: Mus musculus EC 3.4.24.18 meprin A (PMID 1883833).

Reaction: H2O + 2ABz-Arg-Hyp-Gly-Phe-Ser-Pro-Npa-Arg <-> Ser-Pro-Npa-Arg + 2ABz-Arg-Hyp-Gly-Phe (SABIO-RK)
MetaNetX Reaction: MNXR172357